Olfr1424 (MGI:MGI:3031258)
GO-CAM causal activity model. Organism: Mus musculus.

Annotated activities:
- Or4d10b acts causally upstream of or within sensory perception of smell [sequence alignment: PMID 14611657]
- Or4d10b acts causally upstream of or within G protein-coupled receptor signaling pathway [sequence alignment: PMID 14611657]
- Or4d10b has olfactory receptor activity [sequence alignment: PMID 14611657]
Other statements:
- Or4d10b (located in membrane) [sequence alignment: PMID 14611657]